Organism: Bacillus cereus (strain 03BB102)

Sub-pathway: L-glutamate 5-semialdehyde from L-glutamate
Step 2 of 2: Gamma-glutamyl phosphate reductase, gene proA (BCA_3063), UniProt C1EZ15, EC 1.2.1.41
  L-glutamate 5-semialdehyde + phosphate + NADP(+) = L-glutamyl 5-phosphate + NADPH + H(+) [RHEA:19541]
  Location: Cytoplasm
  Evidence for the pathway: by sequence model

Sub-pathway: L-glutamate 5-semialdehyde from L-ornithine
Step 1 of 1: Ornithine aminotransferase, gene rocD (BCA_1193), UniProt C1EL61, EC 2.6.1.13
  a 2-oxocarboxylate + L-ornithine = L-glutamate 5-semialdehyde + an L-alpha-amino acid [RHEA:13877]
  Cofactors: pyridoxal 5'-phosphate
  Location: Cytoplasm
  Function: Catalyzes the interconversion of ornithine to glutamate semialdehyde.
  Evidence for the pathway: by sequence model

Pathway: L-proline biosynthesis (amino-acid biosynthesis) in Bacillus cereus (strain 03BB102).
